# CD5
Organism: Homo sapiens
Protein name: T-cell surface glycoprotein CD5

Receptors in cell-cell communication lists:
1. CD5 (T-cell surface glycoprotein CD5): listed by ConnectomeDB2025; PMID 20952682
2. TNFRSF25 (Tumor necrosis factor receptor superfamily member 25): listed by Cellinker (via LIANA)